Pathway figure: Model for competition between the RNAi and the Cid14–TRAMP RNA surveillance pathways
Paper: TRAMP-mediated RNA surveillance prevents spurious entry of RNAs into the Schizosaccharomyces pombe siRNA pathway. Marc Bühler, et al. Nat Struct Mol Biol. 2008 Oct;15(10):1015-1023. PMC3240669, F6

Caption: Model for competition between the RNAi and the Cid14–TRAMP RNA surveillance pathways. In wild-type cells, RDRC and Dicer are recruited to centromeric repeats by the RITS complex, which is tethered to chromatin via siRNA-dependent base-pairing interactions with noncoding centromeric RNA (cenRNA) and association with H3K9 methylated nucleosomes (red lollipops). This results in dsRNA synthesis and the generation of repeat-associated siRNAs (rasiRNAs), which mediate further RITS recruitment coupled to H3K9 methylation by the Clr4-containing CLRC methyltransferase complex. The TRAMP complex targets rRNA fragments for exosomal degradation. In cid14Δ cells, rRNA fragments accumulate and become substrates for RDRC and Dicer. This titrates RDRC and Dicer away from cenRNA, resulting in the generation of rRNA-siRNAs (rr-siRNAs) and a reduction in rasiRNAs.
